Pathway figure: PI3K/Akt/mTOR pathway in lung cancer; oncogenic alterations, therapeutic opportunities, challenges, and a glance at the application of nanoparticles
Paper: The PI3K/Akt/mTOR pathway in lung cancer; oncogenic alterations, therapeutic opportunities, challenges, and a glance at the application of nanoparticles. Mohammad-Javad Sanaei, et al. Transl Oncol. 2022 Apr;18:101364. PMC8850794, F2
Automatic matches of the figure's words to Homo sapiens gene names (unchecked): BCL2, BAX, FOXO4, PIK3CA, PTEN, RHOA, GSK3B, CXCL12, CXCL8, CASP3, CDH1, CDH2, CTNNB1
Automatic matches of the figure's words to Mus musculus gene names (unchecked): Bcl2, Bax, Foxo4, Pik3ca, Pten, Rhoa, Gsk3b, Cxcl12, Casp3, Cdh1, Cdh2, Ctnnb1

Caption: The role of PI3K/Akt/mTOR signaling pathway in lung cancer cells. (A) The blockade of FOXO1/3/4 by Akt could lead to the accelerated transition from the G1 phase to S and the inhibition of apoptosis. Also, the inhibition of Akt not only can induce the up-regulation of BAX and down-regulation of Bcl-2/xL but also lead to the lower phosphorylation of GSK3β and the regulation of the lung cancer cell cycle. The loss of PTEN and PIK3CA mutations are the most important alteration related to drug resistance, particularly anti-EGFR treatments in lung cancer cells. Indeed, these alterations could lead to Akt overactivation and consequently, the lung tumor cells become immortal. B) The loss of PTEN up-regulates CXCR4/CXCL12 and CXCR1/CXCL8 and promotes the metastasis process in lung tumor cells. Also, the loss of PTEN and the AKT/GSK3β/β-catenin activation in lung cancer cells can reduce E-cadherin and elevate N-cadherin and vimentin expression which account for the induction of EMT. The blockade of mTORC1/2 via treatments could diminish the activation of S6K, RhoA, and Rac1 which reduces the ability of migration and invasion of lung tumor cells. The stimulation of Akt could up-regulate HIF-1α and consequently VEGF which ultimately cause the induction of the angiogenesis process.
